LOXL1 (lysyl oxidase-like 1)
Signalling relations curated in SPIKE. Organism: Homo sapiens.

Interacts with: FBLN5 (IP) [PMID 16713569]